3-acyl-sn-glycerol (cpd40183) in ModelSEED biochemistry

formula C4H7O4R, charge 0; SMILES *C(=O)OC[C@H](O)CO

Synonyms: 3-acyl-sn-glycerols; a 3-acyl-sn-glycerol

MetaCyc 3-Monoacylglycerols; ChEBI 64760

Formed in:
- H2O + a 2,3-diacyl-sn-glycerol <=> Carboxylic acid + 3-acyl-sn-glycerol (rxn51864)
- H2O + a 1,3-diacylglycerol <=> Carboxylic acid + 3-acyl-sn-glycerol (rxn51984)
Consumed in:
- a 1,2-diacyl-sn-glycero-3-phosphocholine + 3-acyl-sn-glycerol <=> a 1-acyl-sn-glycero-3-phosphocholine + 1,3-diacyl-sn-glycerol (rxn51034)
- a 1,2-diacyl-sn-glycero-3-phosphoethanolamine + 3-acyl-sn-glycerol <=> a 1-acyl-sn-glycero-3-phosphoethanolamine + 1,3-diacyl-sn-glycerol (rxn51081)
- a 1,2-diacyl-sn-glycero-3-phosphocholine + 3-acyl-sn-glycerol <=> 1,3-diacyl-sn-glycerol + a monoacyl-sn-glycero-3-phosphocholine (rxn51924)